Olfr155 (MGI:MGI:1352681)
Organism: Mus musculus
Type: Gene Ontology causal activity model

Annotated activities:
- Or13c7 acts causally upstream of or within G protein-coupled receptor signaling pathway [sequence similarity: PMID 10452948]
- Or13c7 acts causally upstream of or within sensory perception of smell [sequence alignment: PMID 14611657]
- Or13c7 has olfactory receptor activity [author statement supported by traceable reference: PMID 10452948]
Other statements:
- Or13c7 (located in membrane) [sequence alignment: PMID 14611657]
- Or13c7 (located in plasma membrane) [sequence similarity: PMID 10452948]